Pathway figure: In T2 DM rats, where the Hepatic Glucokinase (HGK) is lower, the level of lncRNA NONRATT021972 is increased
Paper: NONRATT021972 long-noncoding RNA: A promising lncRNA in diabetes-related diseases. Abhishek Suwal, et al. Int J Med Sci. 2019;16(6):902-908. PMC6643109, F3
Automatic matches of the figure's words to Homo sapiens gene names (unchecked): AKT1, GSK3B, ATIC
Automatic matches of the figure's words to Mus musculus gene names (unchecked): dm, T2, Akt1, Gsk3b, pk, Atic

Caption: In T2 DM rats, where the Hepatic Glucokinase (HGK) is lower, the level of lncRNA NONRATT021972 is increased. These rats, when treated with siRNA NONRATT021972, leads to decrease in the p-GSK 3β protein and reduction in hyperglycemia whereas increase in p-AKT1 and Glucokinase (GK) expression. These are regulated by (PKB/AKT) signaling pathway activation and results in the improvement in the dysfunction of HGK.
